Organism: Homo sapiens

Subunits:
ATP-binding cassette sub-family F member 2 (ABCF2, UniProt Q9UG63)
Cell division cycle 5-like protein (CDC5L, UniProt Q99459). DNA-binding protein involved in cell cycle control. May act as a transcription activator. Component of the PRP19-CDC5L complex that forms an integral part of the spliceosome and is required for activating pre-mRNA splicing. The PRP19-CDC5L complex may also play a role in the response to DNA damage (DDR).
DNA damage-binding protein 1 (DDB1, UniProt Q16531). Required for DNA repair. Binds to DDB2 to form the UV- damaged DNA-binding protein complex (the UV-DDB complex). The UV- DDB complex may recognize UV-induced DNA damage and recruit proteins of the nucleotide excision repair pathway (the NER pathway) to initiate DNA repair. The UV-DDB complex preferentially binds to cyclobutane pyrimidine dimers (CPD), 6-4 photoproducts (6-4 PP), apurinic sites and short mismatches. Also appears to function as a component of numerous distinct DCX (DDB1-CUL4-X-box) E3 ubiquitin-protein ligase complexes which mediate the ubiquitination and subsequent proteasomal degradation of target proteins. The functional specificity of the DCX E3 ubiquitin- protein ligase complex is determined by the variable substrate recognition component recruited by DDB1. DCX(DDB2) (also known as DDB1-CUL4-ROC1, CUL4-DDB-ROC1 and CUL4-DDB-RBX1) may ubiquitinate histone H2A, histone H3 and histone H4 at sites of UV-induced DNA damage. The ubiquitination of histones may facilitate their removal from the nucleosome and promote subsequent DNA repair. DCX(DDB2) also ubiquitinates XPC, which may enhance DNA-binding by XPC and promote NER. DCX(DTL) plays a role in PCNA-dependent polyubiquitination of CDT1 and MDM2-dependent ubiquitination of TP53 in response to radiation-induced DNA damage and during DNA replication. DCX(ERCC8) (the CSA complex) plays a role in transcription-coupled repair (TCR). May also play a role in ubiquitination of CDKN1B/p27kip when associated with CUL4 and SKP2
Probable ATP-dependent RNA helicase DDX23 (DDX23, UniProt Q9BUQ8), EC 3.6.4.13. Involved in pre-mRNA splicing and its phosphorylated form (by SRPK2) is required for spliceosomal B complex formation.
Elongation factor 1-alpha 1 (EEF1A1, UniProt P68104). This protein promotes the GTP-dependent binding of aminoacyl-tRNA to the A-site of ribosomes during protein biosynthesis
Elongation factor 1-gamma (EEF1G, UniProt P26641). Probably plays a role in anchoring the complex to other cellular components.
116 kDa U5 small nuclear ribonucleoprotein component (EFTUD2, UniProt Q15029). Component of the U5 snRNP complex required for pre-mRNA splicing
Heterogeneous nuclear ribonucleoprotein U (HNRNPU, UniProt Q00839). Component of the CRD-mediated complex that promotes MYC mRNA stabilization. Binds to pre-mRNA. Has high affinity for scaffold-attached region (SAR) DNA. Binds to double- and single-stranded DNA and RNA. Plays a role in the circadian regulation of the core clock component ARNTL/BMAL1 transcription (By similarity).
Endoplasmic reticulum chaperone BiP (HSPA5, UniProt P11021), EC 3.6.4.10. Endoplasmic reticulum chaperone that plays a key role in protein folding and quality control in the endoplasmic reticulum lumen (PubMed:2294010, PubMed:23769672, PubMed:23990668, PubMed:28332555). Involved in the correct folding of proteins and degradation of misfolded proteins via its interaction with DNAJC10/ERdj5, probably to facilitate the release of DNAJC10/ERdj5 from its substrate (By similarity). Acts as a key repressor of the ERN1/IRE1-mediated unfolded protein response (UPR) (PubMed:1550958, PubMed:19538957). In the unstressed endoplasmic reticulum, recruited by DNAJB9/ERdj4 to the luminal region of ERN1/IRE1, leading to disrupt the dimerization of ERN1/IRE1, thereby inactivating ERN1/IRE1 (By similarity). Accumulation of misfolded protein in the endoplasmic reticulum causes release of HSPA5/BiP from ERN1/IRE1, allowing homodimerization and subsequent activation of ERN1/IRE1 (By similarity).
Matrin-3 (MATR3, UniProt P43243). May play a role in transcription or may interact with other nuclear matrix proteins to form the internal fibrogranular network. In association with the SFPQ-NONO heteromer may play a role in nuclear retention of defective RNAs.
DNA mismatch repair protein Msh2 (MSH2, UniProt P43246). Component of the post-replicative DNA mismatch repair system (MMR). Forms two different heterodimers: MutS alpha (MSH2-MSH6 heterodimer) and MutS beta (MSH2-MSH3 heterodimer) which binds to DNA mismatches thereby initiating DNA repair. When bound, heterodimers bend the DNA helix and shields approximately 20 base pairs. MutS alpha recognizes single base mismatches and dinucleotide insertion-deletion loops (IDL) in the DNA. MutS beta recognizes larger insertion-deletion loops up to 13 nucleotides long. After mismatch binding, MutS alpha or beta forms a ternary complex with the MutL alpha heterodimer, which is thought to be responsible for directing the downstream MMR events, including strand discrimination, excision, and resynthesis. ATP binding and hydrolysis play a pivotal role in mismatch repair functions. The ATPase activity associated with MutS alpha regulates binding similar to a molecular switch: mismatched DNA provokes ADP-->ATP exchange, resulting in a discernible conformational transition that converts MutS alpha into a sliding clamp capable of hydrolysis-independent diffusion along the DNA backbone. This transition is crucial for mismatch repair. MutS alpha may also play a role in DNA homologous recombination repair. In melanocytes may modulate both UV-B-induced cell cycle regulation and apoptosis.
6-phosphofructokinase, liver type (PFKL, UniProt P17858), EC 2.7.1.11. Catalyzes the third step of glycolysis, the phosphorylation of fructose-6-phosphate (F6P) by ATP to generate fructose-1,6-bisphosphate (FBP) and ADP.
Pre-mRNA-processing-splicing factor 8 (PRPF8, UniProt Q6P2Q9). Functions as a scaffold that mediates the ordered assembly of spliceosomal proteins and snRNAs. Required for the assembly of the U4/U6-U5 tri-snRNP complex. Functions as scaffold that positions spliceosomal U2, U5 and U6 snRNAs at splice sites on pre-mRNA substrates, so that splicing can occur. Interacts with both the 5' and the 3' splice site.
Splicing factor, proline- and glutamine-rich (SFPQ, UniProt P23246). DNA- and RNA binding protein, involved in several nuclear processes. Essential pre-mRNA splicing factor required early in spliceosome formation and for splicing catalytic step II, probably as an heteromer with NONO. Binds to pre-mRNA in spliceosome C complex, and specifically binds to intronic polypyrimidine tracts. Interacts with U5 snRNA, probably by binding to a purine-rich sequence located on the 3' side of U5 snRNA stem 1b. May be involved in a pre-mRNA coupled splicing and polyadenylation process as component of a snRNP-free complex with SNRPA/U1A. The SFPQ-NONO heteromer associated with MATR3 may play a role in nuclear retention of defective RNAs. SFPQ may be involved in homologous DNA pairing; in vitro, promotes the invasion of ssDNA between a duplex DNA and produces a D-loop formation. The SFPQ-NONO heteromer may be involved in DNA unwinding by modulating the function of topoisomerase I/TOP1; in vitro, stimulates dissociation of TOP1 from DNA after cleavage and enhances its jumping between separate DNA helices. The SFPQ-NONO heteromer may be involved in DNA nonhomologous end joining (NHEJ) required for double-strand break repair and V(D)J recombination and may stabilize paired DNA ends; in vitro, the complex strongly stimulates DNA end joining, binds directly to the DNA substrates and cooperates with the Ku70/G22P1-Ku80/XRCC5 (Ku) dimer to establish a functional preligation complex. SFPQ is involved in transcriptional regulation. Transcriptional repression is probably mediated by an interaction of SFPQ with SIN3A and subsequent recruitment of histone deacetylases (HDACs). The SFPQ-NONO/SF-1 complex binds to the CYP17 promoter and regulates basal and cAMP- dependent transcriptional avtivity. SFPQ isoform Long binds to the DNA binding domains (DBD) of nuclear hormone receptors, like RXRA and probably THRA, and acts as transcriptional corepressor in absence of hormone ligands. Binds the DNA sequence 5'-CTGAGTC-3' in the insulin-like growth factor response element (IGFRE) and inhibits IGF-I-stimulated transcriptional activity
U5 small nuclear ribonucleoprotein 200 kDa helicase (SNRNP200, UniProt O75643), EC 3.6.4.13. Putative RNA helicase involved in the second step of RNA splicing. May promote one or more conformational changes in the dynamic network of RNA-RNA interactions in the spliceosome. Appears to catalyze an ATP-dependent unwinding of U4/U6 RNA duplices.
SNW domain-containing protein 1 (SNW1, UniProt Q13573). Involved in transcriptional regulation. Modulates TGF-beta-mediated transcription via association with SMAD proteins, MYOD1-mediated transcription via association with PABPN1, RB1-mediated transcriptional repression, and retinoid-X receptor (RXR)- and vitamin D receptor (VDR)-dependent gene transcription in a cell line-specific manner probably involving coactivators NCOA1 and GRIP1. Is involved in NOTCH1-mediated transcriptional activation. Binds to multimerized forms of Notch intracellular domain (NICD) and is proposed to recruit transcriptional coactivators such as MAML1 to form an intermediate preactivation complex which associates with DNA-bound CBF-1/RBPJ to form a transcriptional activation complex by releasing SNW1 and redundant NOTCH1 NICD. Proposed to be involved in transcriptional activation by EBV EBNA2 of CBF-1/RBPJ-repressed promoters. Is recruited by HIV-1 Tat to Tat:P-TEFb:TAR RNA complexes and is involved in Tat transcription by recruitment of MYC, MEN1 and TRRAP to the HIV promoter. Functions as a splicing factor in pre-mRNA splicing. Is required in the specific splicing of CDKN1A pre-mRNA; the function probbaly involves the recruitment of U2AF2 to the mRNA. Is proposed to recruit PPIL1 to the spliceosome. May be involved in cyclin-D1/CCND1 mRNA stability through the SNARP complex which associates with both the 3'end of the CCND1 gene and its mRNA.
Tubulin beta chain (TUBB, UniProt P07437). Tubulin is the major constituent of microtubules. It binds two moles of GTP, one at an exchangeable site on the beta chain and one at a non-exchangeable site on the alpha-chain
E3 ubiquitin-protein ligase UBR5 (UBR5, UniProt O95071), EC 6.3.2.-. E3 ubiquitin-protein ligase which is a component of the N-end rule pathway. Recognizes and binds to proteins bearing specific amino-terminal residues that are destabilizing according to the N-end rule, leading to their ubiquitination and subsequent degradation. May be involved in maturation and/or transcriptional regulation of mRNA. May play a role in control of cell cycle progression. May have tumor suppressor function. Regulates DNA topoisomerase II binding protein (TopBP1) in the DNA damage response. Plays an essential role in extraembryonic development

Enzyme or complex: SNW1 complex